dioscin glycosidase (diosgenin-forming)
EC 3.2.1.189
Class: Hydrolases > Glycosylases > Glycosidases, i.e. enzymes that hydrolyse O- and S-glycosyl compounds
Systematic name: 3-O-[alpha-L-Rha-(1->4)-[alpha-L-Rha-(1->2)]-beta-D-Glc]diosgenin hydrolase (diosgenin-forming)
Also called: dioscin glycosidase (aglycone-forming)

Reaction
* 3-O-[alpha-L-Rha-(1->4)-[alpha-L-Rha-(1->2)]-beta-D-Glc]diosgenin + 3 H2O = D-glucose + 2 L-rhamnose + diosgenin

Reactions in KEGG
* Dioscin + 3 H2O <=> D-Glucose + 2 L-Rhamnose + Diosgenin (R10581)

Substrates
* 3-O-[alpha-L-Rha-(1->4)-[alpha-L-Rha-(1->2)]-beta-D-Glc]diosgenin; H2O

Products
* D-glucose; L-rhamnose; diosgenin

Comment
* The enzyme is involved in degradation of the steroid saponin dioscin by some fungi of the Absidia genus. The enzyme can also hydrolyse 3-O-[alpha-L-Ara-(1->4)-[alpha-L-Rha-(1->2)]-beta-D-Glc]diosgenin into diosgenin and free sugars as the final products. cf. EC 3.2.1.190, dioscin glycosidase (3-O-beta-D-Glc-diosgenin-forming).

History
* EC 3.2.1.189 created 2013

References
* Fu Y et al. New dioscin-glycosidase hydrolyzing multi-glycosides of dioscin from Absidia strain. J Microbiol Biotechnol 20:1011-7 (2010) PMID:20622501
